Module: Okenone biosynthesis, bacteria, lycopene => okenone
KEGG module M01043
Class: Pathway modules > Biosynthesis of terpenoids and polyketides > Terpenoid biosynthesis

[Reaction steps]
Step 1: Lycopene => gamma-Carotene. Lycopene <=> gamma-Carotene (R05341, EC 5.5.1.19); catalysed by lycopene beta-cyclase (lcyB, crtL1, K06443). Genes: Arabidopsis LYC.
Step 2: gamma-Carotene => 1'-Hydroxy-gamma-carotene. gamma-Carotene + H2O <=> 1'-Hydroxy-gamma-carotene (R07516, EC 4.2.1.131); catalysed by carotenoid 1,2-hydratase (crtC, K09844).
Step 3: 1'-Hydroxy-gamma-carotene => 1'-Hydroxy-1',2'-dihydro-beta,psi-caroten-4'-one. 1'-Hydroxy-gamma-carotene <=> 1'-Hydroxy-1',2'-dihydro-beta,psi-caroten-4'-one (R12752); catalysed by 1'-hydroxy-gamma-carotene C-4' ketolase (cruO, K25073).
Step 4: 1'-Hydroxy-1',2'-dihydro-beta,psi-caroten-4'-one => Thiothece-474. 1'-Hydroxy-1',2'-dihydro-beta,psi-caroten-4'-one + S-Adenosyl-L-methionine <=> Thiothece-474 + S-Adenosyl-L-homocysteine (R12753, EC 2.1.1.210); catalysed by demethylspheroidene O-methyltransferase (crtF, K09846).
Step 5: Thiothece-474 => Okenone. Thiothece-474 + 2 Acceptor <=> Okenone + 2 Reduced acceptor (R07849, EC 1.3.99.40); catalysed by carotenoid chi-ring synthase (crtU, K25074).

[Required orthologs, block by block]
Step 1: lycopene beta-cyclase (lcyB, crtL1, K06443)
Step 2: carotenoid 1,2-hydratase (crtC, K09844)
Step 3: 1'-hydroxy-gamma-carotene C-4' ketolase (cruO, K25073)
Step 4: demethylspheroidene O-methyltransferase (crtF, K09846)
Step 5: carotenoid chi-ring synthase (crtU, K25074)

[Logical definition]
K06443 K09844 K25073 K09846 K25074

[Organisms with the complete set]
* 4 genomes: Bacteria 4
* Including Marichromatium purpuratum, Candidatus Thiodictyon syntrophicum, Thiohalocapsa sp. PB-PSB1, Thiocapsa sp. M50B4

[Pathways]
* Carotenoid biosynthesis (map00906)
* Metabolic pathways (map01100)
* Biosynthesis of secondary metabolites (map01110)

[References]
* Vogl K and Bryant DA. Elucidation of the biosynthetic pathway for Okenone in Thiodictyon sp. CAD16 leads to the discovery of two novel carotene ketolases. J Biol Chem 286:38521-32 (2011) doi:10.1074/jbc.M111.280131
